The Ezrin/Radixin/Moesin-binding Phosphoprotein 50 (EBP50) Family (TC 8.A.24)

Transporter Classification Database family. Class 8: Accessory Factors Involved in Transport; subclass 8.A: Auxiliary transport proteins.

EBP50 is a Na+/H+ exchange regulatory cofactor, called NHE-RF or NHERF-1, of 358 aas (Slc9 isoform A3, regulatory factor 3). It is an adaptor protein that organizes a number of cell receptors and channels (Li et al., 2005). It contains two PDZ domains that bind to the cytoplasmic domains of a number of membrane channels, carriers and receptors to coordinate the assembly and trafficking of these transmembrane proteins. Most target proteins harboring a C-terminus recognition motif bind more-or-less equivalently to either of the PDZ domains, which contain identical core-binding motifs. However some substrates such as the type II sodium-dependent phosphate co-transporter (NPT2A), uniquely bind only one PDZ domain (Mamonova et al. 2015).

NHERF1 (TC# 8.A.24.1.1 and NHERF2 (E3KARP) (TC# 8.A.24.1.2) are homologous adapter proteins that play roles in membrane protein targeting, trafficking, and sorting (Park et al. 2005). Both NHERF1 and 2 interact with the Na+/H+ exchanger, NHE3, through their C-terminally extended second PDZ domain. The last 30 amino acids of these PDZ domain proteins interact with ezrin (TC# 8.A.25.1.1). Both soluble NHERF proteins have been purified (Park et al. 2005). The members of TC family 9.B.174 may be distantly related to the members of family 8.A.24.

The carboxyl terminus of NHERF interacts with the FERM domain (a domain shared by protein 4.1, ezrin, radixin, and moesin) of a family of actin-binding proteins called the ezrin-radixin-moesin family (TC #8.A.25). NHERF enhances the channel activities of cystic fibrosis transmembrane conductance regulator (CFTR) (TC #3.A.1.202.1). Binding of the FERM domain of ezrin to NHERF regulates the cooperative binding of NHERF to bring two cytoplasmic tails of CFTR into spatial proximity to each other. Ezrin binding activates the second PDZ domain of NHERF to interact with the cytoplasmic tails of CFTR (C-CFTR), so as to form a specific 2:1:1 (C-CFTR)2·NHERF·ezrin ternary complex. EPP50 is required both for plasma membrane localization and for maximal activation of CFTR (Broere et al., 2007). Without ezrin binding, the cytoplasmic tail of CFTR only interacts strongly with the first amino-terminal PDZ domain to form a 1:1 C-CFTR·NHERF complex. Because of the concentrated distribution of ezrin and NHERF in the apical membrane regions of epithelial cells and the diverse binding partners for the NHERF PDZ domains, the regulation of NHERF by ezrin may be employed as a general mechanism to assemble channels and receptors in the membrane cytoskeleton (Li et al., 2005).

The sodium-dependent glutamate transporter, glutamate transporter subtype 1 (GLT-1) is one of the main glutamate transporters in the brain. GLT-1 contains a COOH-terminal sequence similar to one in an isoform of Slo1 K+ channel protein previously shown to bind MAGI-1 (membrane-associated guanylate kinase with inverted orientation protein-1), a member of the EBP50 family (TC#8.A.24) (Zou et al., 2011). MAGI-1 is a scaffold protein which allows the formation of complexes between certain transmembrane proteins, actin-binding proteins, and other regulatory proteins. MAGI-1 is a binding partner of GLT-1. The interaction between MAGI-1 and GLT-1 was confirmed by co-immunoprecipitation. Immunofluorescence of MAGI-1 and GLT-1 demonstrated that the distribution of MAGI-1 and GLT-1 overlapped in astrocytes. Co-expression of MAGI-1 with GLT-1 in C6 Glioma cells resulted in a significant reduction in the surface expression of GLT-1, as assessed by cell-surface biotinylation. On the other hand, partial knockdown of endogenous MAGI-1 expression by small interfering RNA in differentiated cultured astrocytes increased glutamate uptake and the surface expression of endogenous GLT-1. Knockdown of MAGI-1 increased dihydrokainate-sensitive, Na+-dependent glutamate uptake, indicating that MAGI-1 regulates GLT-1-mediated glutamate uptake. These data suggest that MAGI-1 regulates surface expression of GLT-1 and the level of glutamate in the hippocampus (Zou et al., 2011).

Many protein of TC families 8.A.22 and 8.A.24 and others contain PDZ, SH3 and kinase domains involved in signal transduction, often interacting with receptors and transporters. Therefore, these two families share about 400 aas in common. PDZ proteins of the NHERF family act to stabilize and organize membrane targeting of multiple transmembrane proteins, including many clinically relevant drug transporters. These PDZ proteins are normally abundant at apical membranes, where they tether membrane-delimited transporters. NHERF expression is high at the apical membrane in polarized tissue such as intestinal, hepatic, and renal epithelia. NHERF proteins are determinants of drug transporter function in addition to their role in controlling membrane abundance and localization. They may have clinically significant roles in pharmacokinetics and pharmacodynamics of several pharmacologically active compounds and may affect drug action in cancer and chronic kidney disease. For these reasons, NHERF proteins represent a novel class of post-translational mediators of drug transport and novel targets for new drug development (Walsh et al. 2015).